An enzyme

Reaction
- ATP + 2,3-dihydroxybenzoate + holo-[aryl-carrier protein] = AMP + diphosphate + 2,3-dihydroxybenzoyl-[aryl-carrier protein] (overall reaction)
- (1a) ATP + 2,3-dihydroxybenzoate = diphosphate + (2,3-dihydroxybenzoyl)adenylate
- (1b) (2,3-dihydroxybenzoyl)adenylate + holo-[aryl-carrier protein] = AMP + 2,3-dihydroxybenzoyl-[aryl-carrier protein]

Reactions in KEGG
- ATP + 2,3-Dihydroxybenzoate + Aryl-carrier protein <=> AMP + Diphosphate + 2,3-Dihydroxybenzoyl-[aryl-carrier protein] (R12777)
- ATP + 2,3-Dihydroxybenzoate <=> Diphosphate + (2,3-Dihydroxybenzoyl)adenylate (R01504)
- (2,3-Dihydroxybenzoyl)adenylate + Aryl-carrier protein <=> AMP + 2,3-Dihydroxybenzoyl-[aryl-carrier protein] (R12776)

Substrates
- ATP; 2,3-dihydroxybenzoate; holo-[aryl-carrier protein]; (2,3-dihydroxybenzoyl)adenylate

Products
- AMP; diphosphate; 2,3-dihydroxybenzoyl-[aryl-carrier protein]; (2,3-dihydroxybenzoyl)adenylate

Pathways
- Biosynthesis of siderophore group nonribosomal peptides (map01053)

This enzyme is 2,3-dihydroxybenzoate---[aryl-carrier protein] ligase.
EC 6.2.1.71
Class: Ligases > Forming carbon-sulfur bonds > Acid-thiol ligases
Systematic name: 2,3-dihydroxybenzoate:[aryl-carrier protein] ligase (AMP-forming)
Also called: entE (gene name); vibE (gene name); dhbE (gene name); angE (gene name)

Comment
- The adenylation domain of the enzyme catalyses the activation of 2,3-dihydroxybenzoate to (2,3-dihydroxybenzoyl)adenylate, followed by the transfer the activated compound to the free thiol of a phosphopantetheine arm of an aryl-carrier protein domain of a specific non-ribosomal peptide synthase. For example, the EntE enzyme of Escherichia coli is part of the enterobactin synthase complex, the VibE enzyme of Vibrio cholerae is part of the vibriobactin synthase complex, and the DhbE enzyme of Bacillus subtilis is part of the bacillibactin synthase complex.

Orthologs
- 2,3-dihydroxybenzoate---[aryl-carrier protein] ligase (entE, dhbE, K02363): E. coli entE

History
- EC 6.2.1.71 created 2021 (EC 2.7.7.58 created 1992, incorporated 2021)

References
- Gehring AM et al. Enterobactin biosynthesis in Escherichia coli: isochorismate lyase (EntB) is a bifunctional enzyme that is phosphopantetheinylated by EntD and then acylated by EntE using ATP and 2,3-dihydroxybenzoate. Biochemistry 36:8495-503 (1997) PMID:9214294
- Wyckoff EE et al. Cloning of a Vibrio cholerae vibriobactin gene cluster: identification of genes required for early steps in siderophore biosynthesis. J Bacteriol 179:7055-62 (1997) PMID:9371453
- Ehmann DE et al. The EntF and EntE adenylation domains of Escherichia coli enterobactin synthetase: sequestration and selectivity in acyl-AMP transfers to thiolation domain cosubstrates. Proc Natl Acad Sci U S A 97:2509-14 (2000) PMID:10688898
- Keating TA et al. Vibriobactin biosynthesis in Vibrio cholerae: VibH is an amide synthase homologous to nonribosomal peptide synthetase condensation domains. Biochemistry 39:15513-21 (2000) PMID:11112537
- May JJ et al. The dhb operon of Bacillus subtilis encodes the biosynthetic template for the catecholic siderophore 2,3-dihydroxybenzoate-glycine-threonine trimeric ester bacillibactin. J Biol Chem 276:7209-17 (2001) PMID:11112781
- Sikora AL et al. Kinetic and inhibition studies of dihydroxybenzoate-AMP ligase from Escherichia coli. Biochemistry 49:3648-57 (2010) PMID:20359185
- Khalil S and Pawelek PD. Enzymatic adenylation of 2,3-dihydroxybenzoate is enhanced by a protein-protein interaction between Escherichia coli 2,3-dihydro-2,3-dihydroxybenzoate dehydrogenase (EntA) and 2,3-dihydroxybenzoate-AMP ligase (EntE). Biochemistry 50:533-45 (2011) PMID:21166461
